ATP:streptomycin 3''-adenylyltransferase
KEGG reaction R02226

[Equation]
ATP + Streptomycin <=> Diphosphate + 3''-Adenylylstreptomycin

[Compounds]
* ATP (C00002, C10H16N5O13P3)
* Diphosphate (C00013, H4P2O7)
* Streptomycin (C00413, C21H39N7O12)
* 3''-Adenylylstreptomycin (C03462, C31H51N12O18P)

[Substrate-product pairs]
* Streptomycin / 3''-Adenylylstreptomycin (RC00078)

[Enzymes]
* streptomycin 3''-adenylyltransferase (EC 2.7.7.47)

[Cross-references]
* RHEA: 20248
